Pathway figure: The kynurenine pathway of tryptophan degradation
Paper: Central Nervous System Infection with Borna Disease Virus Causes Kynurenine Pathway Dysregulation and Neurotoxic Quinolinic Acid Production. Simone Formisano, et al. J Virol. 2017 Jul 15;91(14):e00673-17. PMC5487560, F1
Possible Homo sapiens genes, matched automatically to the figure's text: KMO, KYNU, HAAO, QPRT
Possible Mus musculus genes, matched automatically to the figure's text: Kmo, Kynu, Haao, Qprt

Caption: The kynurenine pathway of tryptophan degradation. Several neuroactive metabolites are derived from tryptophan, including the neurotransmitter serotonin and kynurenine pathway metabolites. Along the kynurenine pathway, tryptophan is degraded into three major neuroactive metabolites: 3-hydroxykynurenine, quinolinic acid, and kynurenic acid (pink). Enzymes mediating the degradation of tryptophan along the kynurenine pathway at each intermediary metabolic step are shown in blue. TDO, tryptophan-2,3-dioxygenase; IDO, indoleamine-2,3-dioxygenase; KATI, kynurenine aminotransferase I; KATII, kynurenine aminotransferase II; KMO, kynurenine-3-monooxygenase; KYNU, kynureninase; HAAO, 3-hydroxyantrhanilic acid oxidase; QPRT, quinolinate phosphoribosyl transferase.
